Processing of the Notch signaling pathway and the nuclear cycle
Phosphorylation-dependent regulation of Notch1 signaling: the fulcrum of Notch1 signaling. Hye-Jin Lee, et al. BMB Rep. 2015 Aug 31;48(8):431-437. PMC4576950, Fig. 2

The processing of the Notch signaling pathway and the nuclear cycle. Notch1-IC is produced by sequential cleavage via ligand binding. Notch1-IC enters into nucleus and promotes the displacement of a repressive complex and the transactivation of Notch target genes. Notch1-IC activation is regulated by phosphorylation and ubiquitination with CDK8 and FBW7, respectively. HDAC: histone deacetylase, SPEN: split-ends, N-CoR: nuclear receptor corepressor, SMRT: silencing mediator for retinoid and thyroid hormone receptors, MAML: Mastermind, HAT: histone acetyltransferase, CoA: co-activator.

Automatic matches of the figure's words to Homo sapiens gene names (unchecked): MYC, SIRT3, SIRT1, CDK8, SIRT6, ADAM17, HDAC1, HDAC4, SPEN, HES5, FBXW7, HDAC2, SIRT7, HDAC10, HDAC3, FURIN, NCOR2, SIRT4, HDAC6, HDAC5, HDAC7, HES1, RBPJ, HDAC11, HDAC9, HDAC8, HEY1, EP300, NOTCH1, SIRT5, TCEA1, NCOR1, SIRT2
